Relations of Homo sapiens SMIM2-AS1 in Comparative Toxicogenomics Database, through Pathway Commons

SMIM2-AS1 is affected by Lactic Acid [PMID 30851411]; cyclosporin A [PMID 27989131]; propofol [PMID 35238236].